# guanine nucleotide-binding protein G(I)/G(S)/G(O) subunit gamma-2
KEGG ortholog K07826
Symbol: GNG2

## Pathways
Ras signaling pathway (map04014)
Chemokine signaling pathway (map04062)
Hormone signaling (map04081)
Neuroactive ligand signaling (map04082)
PI3K-Akt signaling pathway (map04151)
Apelin signaling pathway (map04371)
Circadian entrainment (map04713)
Retrograde endocannabinoid signaling (map04723)
Glutamatergic synapse (map04724)
Cholinergic synapse (map04725)
Serotonergic synapse (map04726)
GABAergic synapse (map04727)
Dopaminergic synapse (map04728)
map04900 (map04900)
Relaxin signaling pathway (map04926)
Morphine addiction (map05032)
Alcoholism (map05034)
Human cytomegalovirus infection (map05163)
Kaposi sarcoma-associated herpesvirus infection (map05167)
Human immunodeficiency virus 1 infection (map05170)
Pathways in cancer (map05200)

## Functional classification
KEGG Orthology (KO) > Brite Hierarchies > Protein families: signaling and cellular processes > Exosome
KEGG Orthology (KO) > Brite Hierarchies > Protein families: signaling and cellular processes > GTP-binding proteins
Exosome > Exosomal proteins > Exosomal proteins of haemopoietic cells  (B-cell, T-cell, DC-cell, reticulocyte, and mast cell)
GTP-binding proteins > Heterotrimeric G-proteins > Gamma Subunits > Gamma [OT]

## Genes in model organisms
Homo sapiens (human): GNG2
Mus musculus (house mouse): Gng2
Rattus norvegicus (rat): Gng2
Danio rerio (zebrafish): gng2

## References
Modarressi MH et al. Cloning, characterization, and mapping of the gene encoding the human G protein gamma 2 subunit. Biochem Biophys Res Commun 272:610-5 (2000) doi:10.1006/bbrc.2000.2832
